Curated chemical-gene interactions, Comparative Toxicogenomics Database
Organism: Homo sapiens

Interactions in context:
- LIPG protein results in increased hydrolysis of the compound (PMID 24777581)

Compound: 4-nitro-3-(octanoyloxy)benzoic acid (MeSH C104459)
